Receptor: TGFBR3L
Organism: Homo sapiens
Protein name: Transforming growth factor-beta receptor type 3-like protein

Ligands in cell-cell communication lists:
INHBB (Inhibin beta B chain): listed by ConnectomeDB2025; inferred from the human pair; PMID 34910520